MNXR117540: reaction in the MetaNetX namespace

Reaction: UDP (MNXM1102128) + an XLLG xylogulcan (MNXM741472) = UDP-alpha-D-galactose (MNXM1104754) + an XXLG xylogulcan (MNXM728078)
Not balanced or not checked.

The same reaction in each source database:
- MetaCyc RXN-12418: UDP-alpha-D-galactose + an XXLG xylogulcan => an XLLG xylogulcan + UDP
